1-Naphthylamine
Danio rerio, Comparative Toxicogenomics Database, MeSH D015057

1-Naphthylamine results in decreased expression of mRNA:
- cyp17a1, hsd3b2 (PMID 31100596)

1-Naphthylamine results in increased expression of mRNA:
- star (PMID 31100596)

Effects on cell and tissue processes:
- 1-Naphthylamine results in increased positive regulation of testosterone secretion, in Plasma (PMID 31100596)
